Reaction: malonyl-CoA:acetate malonyltransferase (tetracenomycin-F2-forming)
KEGG reaction R10960

Equation
10 Malonyl-CoA <=> Tetracenomycin F2 + 10 CoA + 10 CO2 + 2 H2O

Compounds
* H2O (C00001, H2O)
* CoA (C00010, C21H36N7O16P3S)
* CO2 (C00011, CO2)
* Malonyl-CoA (C00083, C24H38N7O19P3S)
* Tetracenomycin F2 (C12366, C20H16O8)

Enzymes
* tetracenomycin F2 synthase (EC 2.3.1.235)

Orthologs
* minimal PKS ketosynthase (KS/KS alpha) (actI1, oxyA, K05551)
* minimal PKS chain-length factor (CLF/KS beta) (actI2, oxyB, K05552)
* minimal PKS acyl carrier protein (actI3, oxyC, K05553)
* multifunctional cyclase / dehydratase / O-methyltransferase (tcmN, K15886)

Comment
* multi-step reaction (see R06643+R09269+R09355)

Cross-references
* RHEA: 21351
